Complex: GAL1-GAL80 transcription regulation complex
Organism: Saccharomyces cerevisiae S288C
Complex Portal accession: CPX-1043
Assembly: Heterotetramer

Acts to relieve the repression of the GAL4 positive regulator of gene expression. The GAL network is a small set of genes that regulates galactose import and metabolism. The transcriptional activator GAL4 activates a set of enzymatic and regulatory genes by binding to their promoter regions. When galactose is the sole carbon source, the galactose-metabolizing enzymes are expressed at 1000 times their level in glucose. In the absence of galactose, GAL4 activity is repressed by forming a complex with the transcriptional repressor GAL80 (CPX-1044). In the presence of galactose and ATP, the GAL1-GAL80 complex forms, removing GAL80 from the GAL4-activation domain, which is then able to recruit the transcriptional machinery. It is also possible a tripartite complex forms (GAL4-GAL80-GAL1), which counterbalances the effect of GAL80 on GAL4 and allows GAL4 to interact with promoters. GAL1 primarily binds with ATP and galactose in the cytoplasm, then moves into the nucleus to interact with GAL80. A paralogous complex, GAL3-GAL80 (CPX-1042) can also form and appears to have significantly higher activity as a transcriptional inducer of GAL genes. The importance of GAL1-GAL80 is unclear as it appears that GAL1 is not sufficiently expressed in the absence of galactose to serve as an inducer but other evidence suggests the complex may be required for the continued expression of the GAL genes.

Properties: The interaction between the two GAL80 occurs largely through the interaction between two large beta-sheets, forming a very extensive dimerization surface. There is a limited interface between GAL80 and GAL1 which restricts the flexibility of GAL80.

Gene Ontology: positive regulation of transcription from RNA polymerase II promoter by galactose (GO:0000435); galactose metabolic process (GO:0006012); nucleus (GO:0005634); transcription regulator complex (GO:0005667)

Components:
1. alpha-D-galactose (CHEBI:28061), 2 copies
2. MgATP(2-) (CHEBI:30617), 2 copies
3. GAL1 (Galactokinase, UniProt P04385), 2 copies
4. GAL80 (Galactose/lactose metabolism regulatory protein GAL80, UniProt P04387), 2 copies

Evidence: physical interaction evidence used in manual assertion (ECO:0000353); intact:EBI-13916594
References: PMID 25220841